Tetrahydrofolate interconversion in Bordetella pertussis (strain Tohama I / ATCC BAA-589 / NCTC 13251)

Class: One-carbon metabolism

Member: Bifunctional protein FolD 1, gene folD1 (BP0990), UniProt Q7VZC8, EC 1.5.1.5, 3.5.4.9
  (6R)-5,10-methylene-5,6,7,8-tetrahydrofolate + NADP(+) = (6R)-5,10-methenyltetrahydrofolate + NADPH [RHEA:22812]
  (6R)-5,10-methenyltetrahydrofolate + H2O = (6R)-10-formyltetrahydrofolate + H(+) [RHEA:23700]
  Evidence for the pathway: by sequence model
Member: Bifunctional protein FolD 2, gene folD2 (BP2522), UniProt Q7VVW3, EC 1.5.1.5, 3.5.4.9
  (6R)-5,10-methylene-5,6,7,8-tetrahydrofolate + NADP(+) = (6R)-5,10-methenyltetrahydrofolate + NADPH [RHEA:22812]
  (6R)-5,10-methenyltetrahydrofolate + H2O = (6R)-10-formyltetrahydrofolate + H(+) [RHEA:23700]
  Evidence for the pathway: by sequence model
Member: Serine hydroxymethyltransferase, gene glyA (BP2952), UniProt Q7VUW7, EC 2.1.2.1
  (6R)-5,10-methylene-5,6,7,8-tetrahydrofolate + glycine + H2O = (6S)-5,6,7,8-tetrahydrofolate + L-serine [RHEA:15481]
  Cofactors: pyridoxal 5'-phosphate
  Location: Cytoplasm
  Function: Catalyzes the reversible interconversion of serine and glycine with tetrahydrofolate (THF) serving as the one-carbon carrier. This reaction serves as the major source of one-carbon groups required for the biosynthesis of purines, thymidylate, methionine, and other important biomolecules. Also exhibits THF-independent aldolase activity toward beta-hydroxyamino acids, producing glycine and aldehydes, via a retro-aldol mechanism.
  Evidence for the pathway: by sequence model
